Reactions and enzymes of one metabolic pathway
- chorismate mutase (EC 5.4.99.5) [Saccharomyces cerevisiae S288C ARO7; Escherichia coli K-12 pheA, tyrA; Arabidopsis thaliana CM1, CM2, CM3; Bacillus subtilis subsp. subtilis str. 168 aroA, aroH]: Chorismate = prephenate
   note: natural substrates
   ids: KEGG R01715; MetaCyc CHORISMATEMUT-RXN; SABIO-RK 1827; BRENDA BR252
- aspartate transaminase (EC 2.6.1.1) [Homo sapiens GOT1L1, GOT1, GOT2; Mus musculus Got1l1, Got1, Got2; Saccharomyces cerevisiae S288C AAT2, AAT1; Escherichia coli K-12 aspC; Arabidopsis thaliana ASP1, ASP2, ASP3, ASP4, ASP5, PAT; Bacillus subtilis subsp. subtilis str. 168 aspB, yhdR]; alanine transaminase (EC 2.6.1.2) [Homo sapiens GPT, GPT2; Mus musculus Gpt, Gpt2; Saccharomyces cerevisiae S288C ALT1; Escherichia coli K-12 alaA, alaC; Arabidopsis thaliana ALAAT1, ALAAT2, GGAT1, GGAT2]; diiodotyrosine transaminase (EC 2.6.1.24); tryptophan transaminase (EC 2.6.1.27) [Arabidopsis thaliana ISS1, TAA1, TAR1, TAR2]; 2-aminoadipate transaminase (EC 2.6.1.39) [Homo sapiens AADAT; Mus musculus Aadat; Saccharomyces cerevisiae S288C ARO8]; branched-chain-amino-acid transaminase (EC 2.6.1.42) [Homo sapiens BCAT1, BCAT2; Mus musculus Bcat1, Bcat2; Saccharomyces cerevisiae S288C BAT1, BAT2; Escherichia coli K-12 ilvE; Arabidopsis thaliana BCAT1, BCAT2, BCAT3, BCAT5, BCAT6; Bacillus subtilis subsp. subtilis str. 168 ilvE, ilvK]; dihydroxyphenylalanine transaminase (EC 2.6.1.49); tyrosine transaminase (EC 2.6.1.5) [Homo sapiens TAT; Mus musculus Tat; Arabidopsis thaliana ISS1, TAT]; aromatic-amino-acid transaminase (EC 2.6.1.57) [Saccharomyces cerevisiae S288C ARO8, ARO9; Escherichia coli K-12 tyrB]; kynurenine-oxoglutarate transaminase (EC 2.6.1.7) [Homo sapiens AADAT, GOT2, KYAT1, KYAT3; Mus musculus Aadat, Got2, Kyat1, Kyat3; Saccharomyces cerevisiae S288C ARO9, BNA3]; glutamate-prephenate aminotransferase (EC 2.6.1.79) [Arabidopsis thaliana PAT]; histidinol-phosphate transaminase (EC 2.6.1.9) [Saccharomyces cerevisiae S288C HIS5; Escherichia coli K-12 hisC; Arabidopsis thaliana HISN6A, HISN6B; Bacillus subtilis subsp. subtilis str. 168 hisC]: L-tyrosine + 2-oxoglutarate = 4-hydroxyphenylpyruvate + L-glutamate
   note: natural substrates
   ids: KEGG R00734; MetaCyc TYROSINE-AMINOTRANSFERASE-RXN; SABIO-RK 1097; BRENDA BR47696
- prephenate dehydrogenase (EC 1.3.1.12) [Escherichia coli K-12 tyrA; Bacillus subtilis subsp. subtilis str. 168 tyrA]; prephenate dehydrogenase (NADP+) (EC 1.3.1.13) [Saccharomyces cerevisiae S288C TYR1]; arogenate dehydrogenase [NAD(P)+] (EC 1.3.1.79): prephenate + NAD+ = 4-hydroxyphenylpyruvate + CO2 + NADH + H+
   note: natural substrates
   ids: KEGG R01728; MetaCyc PREPHENATEDEHYDROG-RXN; SABIO-RK 1839; BRENDA BR36797
Gene names in square brackets are Swiss-Prot proteins with that EC number.

Pathway: L-tyrosine biosynthesis I (MetaCyc pathway; reactions matched in BKMS-react)